# Pentanoyl-CoA
KEGG compound C00888
Also called: Valeryl-coenzyme A

Properties
Formula: C26H44N7O17P3S
Exact mass: 851.1727
Mol weight: 851.65

Reactions
3-Propylmalate + CoA <=> Pentanoyl-CoA + H2O + Glyoxylate (R03040, EC 2.3.3.12)

Pathways
Glyoxylate and dicarboxylate metabolism (map00630)

Classification
Lipids > FA  Fatty acyls > FA07 Fatty esters > FA0705 Fatty acyl CoAs

Cross-references
CAS: 4752-33-4
PubChem: 4144
LIPIDMAPS: LMFA07050362
